Polyamines as mediators of APC-dependent intestinal carcinogenesis and cancer chemoprevention
Polyamines as mediators of APC-dependent intestinal carcinogenesis and cancer chemoprevention. Nathaniel S. Rial, et al. Essays Biochem. ;46:111-124. PMC3574816, F4

Imported dietary arginine may either be converted into NO or processed in the polyamine pathway. NSAIDs can disrupt these and other pathways via inhibition of NOS-2, up-regulation of polyamine export or inhibition of COX-2. External sources of polyamines and bile acids may also contribute to inflammation.

Possible Homo sapiens genes, matched automatically to the figure's text: BGN, GPI, PGPEP1, SAT1, PTGS2, NOS2, NANOS2
